Ditiocarb
Canis lupus familiaris, Comparative Toxicogenomics Database, MeSH D004050

Interactions in context:
- Ditiocarb inhibits the reaction [CYP2E1 protein affects the metabolism of Toluene] (PMID 8592870)

Effects on cell and tissue processes:
- Ditiocarb affects the reaction [Histamine results in decreased regulation of blood pressure], in Blood Vessels (PMID 44456)
